Curated chemical-gene interactions, Comparative Toxicogenomics Database
Organism: Spodoptera litura

Effects on cell and tissue processes:
- the compound results in decreased larval development (PMID 30057645)

Compound: butylidenephthalide (MeSH C026105)
